MNXR159336: 2-lysophosphatidylcholine O-acyl transferase (18:0/18:2(9Z,12Z))

Reaction: 1-18:0-2-lysophosphatidylcholine (MNXM1091651) + (9Z,12Z)-octadecadienoyl-CoA (MNXM735506) = Phosphatidylcholine(18:0/18:2(9Z,12Z)) (MNXM1093752) + CoA (MNXM727276)
Not balanced or not checked.
Compounds:
- 1-18:0-2-lysophosphatidylcholine (MNXM1091651; biggM:1agpc180)
- (9Z,12Z)-octadecadienoyl-CoA (MNXM735506; chebi:57383), C39H62N7O17P3S, charge -4, SMILES CCCCC/C=C\C/C=C\CCCCCCCC(=O)SCCNC(=O)CCNC(=O)[C@H](O)C(C)(C)COP(=O)([O-])OP(=O)([O-])OC[C@H]1O[C@@H](N2C=NC3=C2N=CN=C3N)[C@H](O)[C@@H]1OP(=O)([O-])[O-]
- Phosphatidylcholine(18:0/18:2(9Z,12Z)) (MNXM1093752; biggM:pc180182n6)
- CoA (MNXM727276; chebi:57287), C21H32N7O16P3S, charge -4, SMILES CC(C)(COP(=O)([O-])OP(=O)([O-])OC[C@H]1O[C@@H](N2C=NC3=C2N=CN=C3N)[C@H](O)[C@@H]1OP(=O)([O-])[O-])[C@@H](O)C(=O)NCCC(=O)NCCS

The same reaction in each source database:
- BiGG LPCAT_STC_LNA_sn2_c (2-lysophosphatidylcholine O-acyl transferase (18:0/18:2(9Z,12Z))): Coenzyme A + Phosphatidylcholine(18:0/18:2(9Z,12Z)) = Linoleic coenzyme A + 1-18:0-2-lysophosphatidylcholine
